EC 1.2.1.11: aspartate-semialdehyde dehydrogenase (BRENDA) (part 2 of 4)

Faehnle, C.R.; Blanco, J.; Viola, R.E. Structural basis for discrimination between oxyanion substrates or inhibitors in aspartate-beta-semialdehyde dehydrogenase (2004), Acta Crystallogr. Sect. D, 60, 2320-2324.
Organisms: Haemophilus influenzae
Protein: asd (P44801) (gene asd)
Reaction and mechanism: L-aspartate 4-semialdehyde + phosphate + NADP+ = L-4-aspartyl phosphate + NADPH + H+ (catalytic mechanism, substrate recognition)
Natural substrates and products: L-4-aspartyl phosphate + NADPH <=> L-aspartate-4-semialdehyde + phosphate + NADP+ (physiological forward reaction, reductive dephosphorylation in the aspartate biosynthetic pathway)
Substrates and products: L-aspartate-4-semialdehyde + phosphate + NADP+ <=> L-4-aspartyl phosphate + NADPH (formation of an acyl-enzyme intermediate); oxyanion binding sites and structures with arsenate and periodate
Cofactors: NADP+; NADPH
Inhibitors (-): inhibitor binding structure and mechanism
Crystal structure: about 10 mg/ml pure recombinant wild-type enzyme in 10 mM HEPES, pH 7.0, 1 mM EDTA, and 1 mM DTT, complexed with oxyanions arsenate or periodate, hanging drop vapour diffusion method, 20°C, against an equal volume of precipitant solution containing 22-24% PEG 4000, 0.2 M ammonium acetate, and Tris-HCl, pH 8.5, soaking of crystals before harvest in a solution containing 26% PEG3350, 0.2 M ammonium acetate, 100 mM periodate or arsenate,0.1 M Tris-HCl, pH 8.5, and 20% glycerol, X-ray diffraction structure determination and analysis at 2.3 A resolution
Names used: ASADH; aspartate-beta-semialdehyde dehydrogenase

Alvarez, E.; Ramon, F.; Magan, C.; Diez, E. L-cystine inhibits aspartate-beta-semialdehyde dehydrogenase by covalently binding to the essential 135Cys of the enzyme (2004), Biochim. Biophys. Acta, 1696, 23-29.
Organisms: Escherichia coli
Reaction and mechanism: L-aspartate 4-semialdehyde + phosphate + NADP+ = L-4-aspartyl phosphate + NADPH + H+ (catalytic Cys135 is essential for activity)
Substrates and products: L-aspartate-4-semialdehyde + phosphate + NADP+ <=> L-4-aspartyl phosphate + NADPH (product: reverse reaction: reductive dephosphorylation)
Cofactors: NADP+; NADPH
Inhibitors (-): D-Cystine (70% inhibition at 0.01 mM, binds via the cysteine moiety covalently to the catalytic Cys135 of the enzyme, pH-dependent proces, optimal at pH 7.0-7.5, inhibition is reversible by DTT, dithioerythritol, 2-mercaptoethanol, dimercaptopropanol, and reduced glutathione, no protection by aspartate-beta-semialdehyde, NADP+ or NADPH, inhibition mechanism and kinetics); DTNB (reversible by DTT, dithioerythritol, 2-mercaptoethanol, dimercaptopropanol, and reduced glutathione); GSSG (oxidized glutathione); L-2-Amino-4-oxo-5-chloropentanoic acid (substrate analogue, irreversible inactivation, pseudo-first-order kinetics); L-cystine (complete inhibition at 0.01 mM, binds via the cysteine moiety covalently to the catalytic Cys135 of the enzyme, pH-dependent process, optimal at pH 7.0-7.5, inhibition is reversible by DTT, dithioerythritol, 2-mercaptoethanol, dimercaptopropanol, and reduced glutathione, no protection by aspartate-beta-semialdehyde, NADP+ or NADPH, inhibition mechanism and kinetics); L-cystine diethyl ester (68% inhibition at 0.01 mM, reversible by DTT, dithioerythritol, 2-mercaptoethanol, dimercaptopropanol, and reduced glutathione); L-cystine dimethyl ester (67% inhibition at 0.01 mM, reversible by DTT, dithioerythritol, 2-mercaptoethanol, dimercaptopropanol, and reduced glutathione); L-cystine hydroxamate (20% inhibition at 0.01 mM, reversible by DTT, dithioerythritol, 2-mercaptoethanol, dimercaptopropanol, and reduced glutathione); no inhibition by N,N'-diacetyl-L-cystine, L-cystine di-beta-naphthylamide, disulfiram, N-acetyl-L-cystine, 2,2-dithiodipyridine, 4,4-dithiodipyridine, L- and D-cysteine, and oxidized and reduced coenzyme A
Ki: inhibition kinetics at 21°C and pH 7.5
pH optimum: 7.5 (assay at)
Temperature optimum: 30 °C (assay at)
Names used: ASADH; aspartate-beta-semialdehyde dehydrogenase

Shafiani, S.; Sharma, P.; Vohra, R.M.; Tewari, R. Cloning and characterization of aspartate-beta-semialdehyde dehydrogenase from Mycobacterium tuberculosis H37 Rv (2005), J. Appl. Microbiol., 98, 832-838.
Organisms: Mycobacterium tuberculosis, Mycobacterium tuberculosis H37Rv
Protein: asd (P9WNX5) (strain H37 Rv, gene asd) [Mycobacterium tuberculosis, Mycobacterium tuberculosis H37Rv]
Natural substrates and products: L-4-aspartyl phosphate + NADPH -> L-aspartate-4-semialdehyde + phosphate + NADP+ (physiological forward reaction direction, key enzyme in diaminopimelic acid biosynthetic pathway) [Mycobacterium tuberculosis, Mycobacterium tuberculosis H37Rv]
Substrates and products: L-aspartate-4-semialdehyde + phosphate + NADP+ <=> L-4-aspartyl phosphate + NADPH [Mycobacterium tuberculosis, Mycobacterium tuberculosis H37Rv]
Cofactors: NADP+ [Mycobacterium tuberculosis]; NADPH [Mycobacterium tuberculosis]
KM: 0.065 mM for NADP+ (recombinant enzyme, pH 9.0, 30°C) [Mycobacterium tuberculosis]; 0.955 mM for L-aspartate-4-semialdehyde (recombinant enzyme, pH 9.0, 30°C) [Mycobacterium tuberculosis]; 11.39 mM for phosphate (recombinant enzyme, pH 9.0, 30°C) [Mycobacterium tuberculosis]
kcat: 8.49 s-1 for NADP+ (recombinant enzyme, pH 9.0, 30°C) [Mycobacterium tuberculosis]
Specific activity: purified recombinant enzyme [Mycobacterium tuberculosis]
Subunits: x * 37000, about, recombinant enzyme, SDS-PAGE [Mycobacterium tuberculosis]
Molecular weight: 37000 Da (x * 37000, about, recombinant enzyme, SDS-PAGE) [Mycobacterium tuberculosis]
pH optimum: 9 (assay at) [Mycobacterium tuberculosis]
Temperature optimum: 30 °C (assay at) [Mycobacterium tuberculosis]
Cloning: gene asd, subcloning in Escherichia coli strain JM109, DNA sequence determination and analysis, optimization of functional overexpression in Escherichia coli strain M15 as His-tagged protein [Mycobacterium tuberculosis]
Purification: recombinant His-tagged enzyme from Escherichia coli by nickel affinity chromatography to 96% purity [Mycobacterium tuberculosis]
Application: medicine (enzyme is a validated drug target) [Mycobacterium tuberculosis]; pharmacology (inhibitor design from enzyme three-dimensional structure) [Mycobacterium tuberculosis]
Names used: ASD enzyme [Mycobacterium tuberculosis]; aspartate-beta-semialdehyde dehydrogenase [Mycobacterium tuberculosis]

Nichols, C.E.; Dhaliwal, B.; Lockyer, M.; Hawkins, A.R.; Stammers, D.K. High-resolution structures reveal details of domain closure and "half-of-sites-reactivity" in Escherichia coli aspartate beta-semialdehyde dehydrogenase (2004), J. Mol. Biol., 341, 797-806.
Organisms: Escherichia coli
Protein: asd (P0A9Q9)
Natural substrates and products: L-4-aspartyl phosphate + NADPH -> L-aspartate-4-semialdehyde + phosphate + NADP+ (part of the biosynthetic aspartate pathway)
Substrates and products: L-4-aspartyl phosphate + NADPH -> L-aspartate-4-semialdehyde + phosphate + NADP+ (reductive dephosphorylation)
Cofactors: NADPH
Subunits: dimer (crystal structure, subdomain structure of subunits, open and closed enzyme forms)
Crystal structure: enzyme in open and closed form, 30 mg/ml purified recombinant enzyme in 10 mM Tris, pH 7.4, 40 mM KCl, with equal volume of reservoir solution, 0.006 ml sitting drops by vapour diffusion utilizing micro-bridges, 20% v/v ethylene glycol, 4°C, X-ray diffraction structure determination and analysis at 1.95 A and 1.6 A resolution, respectively, modeling
Cloning: recombinant large scale expression in strain BL21(DE3)
Purification: recombinant enzyme from strain BL21(DE3) in several steps
Application: medicine (enzyme is potential target for antimicrobial drugs)
Names used: aspartate beta-semialdehyde dehydrogenase; ecASADH

Blanco, J.; Moore, R.A.; Viola, R.E. Capture of an intermediate in the catalytic cycle of L-aspartate-beta-semialdehyde dehydrogenase (2003), Proc. Natl. Acad. Sci. USA, 100, 12613-12617.
Organisms: Haemophilus influenzae, no activity in Homo sapiens
Protein: asd (P44801) [Haemophilus influenzae]
Reaction and mechanism: L-aspartate 4-semialdehyde + phosphate + NADP+ = L-4-aspartyl phosphate + NADPH + H+ (catalytic mechanism, identification and structural characterization of the tetrahedral reaction intermediate, substrate binding structure) [Haemophilus influenzae]
Substrates and products: L-aspartate-4-semialdehyde + phosphate + NADP+ -> L-4-aspartyl phosphate + NADPH [Haemophilus influenzae]
Cofactors: NADP+ (dependent on) [Haemophilus influenzae]
Inhibitors (-): S-methyl cysteine sulfoxide (inhibitor binding structure deduced from crystal structure) [Haemophilus influenzae]
Crystal structure: 15 mg/ml purified recombinant enzyme, in 10 mM HEPES, pH 7.0, 1 mM EDTA, 1 mM DTT, crystallized as apoenzyme, as hemithioacetal, or as hemithioacetal structure with bound phosphate, hanging drop vapour diffusion method, 20°C, 1:1 mixture of protein solution and precipitant solution, the latter containing 24-28% PEG 3350, 0.2 M ammonium acetate, 0.1 M Tris, pH 8.5, overnight, substrate complexing by soaking of crystals in mother liquor with 50 mM potassium phosphate, crystals are frozen in precipitant solution with 20% glycerol added, X-ray diffraction structure determination and analysis at 2.0-2.15 A resolution, modeling [Haemophilus influenzae]
Application: pharmacology (enzyme is a target for development of antibiotics) [Haemophilus influenzae]
Names used: ASADH [Haemophilus influenzae]; L-aspartate-beta-semialdehyde dehydrogenase [Haemophilus influenzae]

Blanco, J.; Moore, R.A.; Kabaleeswaran, V.; Viola, R.E. A structural basis for the mechanism of aspartate-beta-semialdehyde dehydrogenase from Vibrio cholerae (2003), Protein Sci., 12, 27-33.
Organisms: Vibrio cholerae
Protein: asd1 (Q9KQG2) (El Tor N16961, TIGR locus VC2036)
Reaction and mechanism: L-aspartate 4-semialdehyde + phosphate + NADP+ = L-4-aspartyl phosphate + NADPH + H+ (catalytic mechanism, active site structure, catalytic nucleophile is Cys134)
Natural substrates and products: L-4-aspartyl phosphate + NADPH <=> L-aspartate-4-semialdehyde + phosphate + NADP+ (reductive dephosphorylation in the aspartate biosynthetic pathway of plants and microorganisms)
Substrates and products: L-aspartate-4-semialdehyde + phosphate + NADP+ <=> L-4-aspartyl phosphate + NADPH (product: reverse reaction: reductive dephosphorylation)
Cofactors: NADP+ (binding mechanism and structure); NADPH
Inhibitors (-): L-cystine (inactivation, reversible by addition of DTT or 2-mercaptoethanol); S-methyl-L-cysteine sulfoxide (covalently binding inhibitor via Cys134 at the active site, inactivation, inhibition and binding mechanism, reversible by addition of DTT or 2-mercaptoethanol)
Subunits: dimer (crystal structure, communication mechanism between the active sites of the subunits, overview)
Crystal structure: 12 mg/ml purified recombinant enzyme free or in ternary complex with NADP+ and covalently bound inhibitor S-methyl-L-cysteine sulfoxide, protein in 10 mM HEPES, pH 7.0, 1 mM EDTA, and 1 mM DTT, hanging drop vapour diffusion method, 20°C, with or without 5 mM NADP+ and 5 mM inhibitor, against an equal volume of precipitant solution: containing 18% PEG 3350, 0.2 M sodium acetate, and 0.1 M Tris, pH 8.5 for the free enzyme, or containing 22% PEG 3350, 0.2 M sodium acetate, and 0.1 M sodium citrate, pH 5.6 for the ternary complex, addition of 20% glycerol for crystal freezing, X-ray diffraction structure determination and analysis at 2.8 A and 1.84 A resolution, respectively
Application: enzyme is an attractive target for development of antibacterial, fungicidal, or herbicidal compounds
Names used: ASADH; aspartate-beta-semialdehyde dehydrogenase

Tunca, S.; Yilmaz, E.I.; Piret, J.; Liras, P.; Ozcengiz, G. Cloning, characterization and heterologous expression of the aspartokinase and aspartate semialdehyde dehydrogenase genes of cephamycin C-producer Streptomyces clavuligerus (2004), Res. Microbiol., 155, 525-534.
Organisms: Streptomyces clavuligerus, Streptomyces clavuligerus NRRL 3585
Protein: asd (Q8KQ27) (gene asd) [Streptomyces clavuligerus, Streptomyces clavuligerus NRRL 3585]
Natural substrates and products: L-4-aspartyl phosphate + NADPH -> L-aspartate-4-semialdehyde + phosphate + NADP+ (2nd step in the biosynthetic aspartate pathway, also required for biosynthesis of the beta-lactam caphamycin, overview) [Streptomyces clavuligerus, Streptomyces clavuligerus NRRL 3585]
Substrates and products: L-4-aspartyl phosphate + NADPH -> L-aspartate-4-semialdehyde + phosphate + NADP+ [Streptomyces clavuligerus, Streptomyces clavuligerus NRRL 3585]
Cofactors: NADP+ [Streptomyces clavuligerus]
Inhibitors (-): no inhibition by pathway endproducts amino acids threonine, methionine, lysine, and isoleucine [Streptomyces clavuligerus]
Specific activity: 0.373 µmol/min/mg (partially purified recombinant enzyme) [Streptomyces clavuligerus]
Cloning: gene asd, cloning from genomic DNA library, DNA sequence determination and analysis, expression in enzyme-deficient auxotrophic Escherichia coli strain CGSC5080 [Streptomyces clavuligerus]
Purification: partially, recombinant enzyme from Escherichia coli, 37fold [Streptomyces clavuligerus]
Names used: aspartate semialdehyde dehydrogenase [Streptomyces clavuligerus]

Cahyanto, M.N.; Kawasaki, H.; Nagashio, M.; Fujiyama, K.; Seki, T. Regulation of aspartokinase, aspartate semialdehyde dehydrogenase, dihydrodipicolinate synthase and dihydrodipicolinate reductase in Lactobacillus plantarum (2006), Microbiology, 152, 105-112.
Organisms: Lactiplantibacillus plantarum, Lactiplantibacillus plantarum NCIMB 8826
Natural substrates and products: L-aspartate 4-semialdehyde + phosphate + NADP+ -> L-4-aspartyl phosphate + NADPH + H+ [Lactiplantibacillus plantarum, Lactiplantibacillus plantarum NCIMB 8826]
Cofactors: NADPH [Lactiplantibacillus plantarum]
Inhibitors (-): petrosamine B (50% inhibition at 0.306 mM. Petrosamine B is a pyridoacridine alkaloid isolated from the sponge Oceanapia sp.) [Lactiplantibacillus plantarum]
Specific activity: 0.215 µmol/min/mg (gene asd1) [Lactiplantibacillus plantarum]; 2.149 µmol/min/mg (gene asd2) [Lactiplantibacillus plantarum]; 2.149 µmol/min/mg (when expressed in Escherichia coli) [Lactiplantibacillus plantarum]
Source tissue: cell culture (weakly expressed) [Lactiplantibacillus plantarum]; cell culture (highly expressed) [Lactiplantibacillus plantarum]
pH optimum: 9 (activity assay) [Lactiplantibacillus plantarum]
Temperature optimum: 30 °C (activity assay) [Lactiplantibacillus plantarum]
Cloning: expression in Escherichia coli Hfr3000 [Lactiplantibacillus plantarum]; genes are amplified from chromosomal DNA of Lactobacillus plantarum and cloned into the pCR2.1-TOPO vector for sequencing, and subcloned into the pUC18 vector for heterologous expression in Escherichia coli [Lactiplantibacillus plantarum]
Application: biotechnology (development of lysine-overproducing strains) [Lactiplantibacillus plantarum]
Names used: ASADHD [Lactiplantibacillus plantarum]; Asd1 [Lactiplantibacillus plantarum]; Asd2 [Lactiplantibacillus plantarum]; aspartate semialdehyde dehydrogenase [Lactiplantibacillus plantarum]; aspartate-semialdehyde dehydrogenase [Lactiplantibacillus plantarum]

Cox, R.J.; Gibson, J.S.; Hadfield, A.T. Design, synthesis and analysis of inhibitors of bacterial aspartate semialdehyde dehydrogenase (2005), ChemBiochem, 6, 2255-2260.
Organisms: Bacteria, Escherichia coli
Protein: asd (P0A9Q9) [Escherichia coli]
Natural substrates and products: L-aspartate 4-semialdehyde + phosphate + NADP+ -> L-4-aspartyl phosphate + NADPH + H+ [Bacteria]
Substrates and products: L-4-aspartyl phosphate + NADPH -> L-aspartate 4-semialdehyde + phosphate + NADP+ [Escherichia coli]
Cofactors: NADP+ [Bacteria]; NADPH [Bacteria, Escherichia coli]
Inhibitors (-): (S)-2-amino-5-fluoro-4-oxo-5-phosphono-pentanoic acid (irreversible inhibition) [Escherichia coli]; (S)-2-amino-5-phosphono-pent-4-ynoic acid [Escherichia coli]; acetylenic and z-olefinic analogues (competitive inhibition) [Bacteria]
Ki: 1.2 mM for (S)-2-amino-5-fluoro-4-oxo-5-phosphono-pentanoic acid (0.2 M Tris, 1 mM EDTA, pH 8.6, 15 mM phosphate, 0.15 mM NADP+, 37°C) [Escherichia coli]; 3.9 mM for (S)-2-amino-5-phosphono-pent-4-ynoic acid (0.2 M Tris, 1 mM EDTA, pH 8.6, 15 mM phosphate, 0.15 mM NADP+, 37°C) [Escherichia coli]; 20 mM for z-olefin [Bacteria]
Source tissue: cell culture [Escherichia coli]
Cloning: expression Escherichia coli [Escherichia coli]
Purification: to homogeneity [Escherichia coli]
Names used: ASA-DH [Bacteria, Escherichia coli]; aspartate semialdehyde dehydrogenase [Escherichia coli]; aspartate-semialdehyde dehydrogenase [Bacteria]

Faehnle, C.R.; Le Coq, J.; Liu, X.; Viola, R.E. Examination of key intermediates in the catalytic cycle of aspartate-beta-semialdehyde dehydrogenase from a gram-positive infectious bacteria (2006), J. Biol. Chem., 281, 31031-31040.
Organisms: Streptococcus pneumoniae
Natural substrates and products: L-aspartate 4-semialdehyde + phosphate + NADP+ -> L-4-aspartyl phosphate + NADPH + H+
Substrates and products: L-4-aspartyl phosphate + NADPH -> L-aspartate 4-semialdehyde + phosphate + NADP+
Cofactors: NAD+ (in contrast to Gram-negative bacterial aspartate-beta-semialdehyde dehydrogenases which are specific for NADP+ the enzyme of Gram-positive showed a dual specificity for NAD+ and NADP+); NADP+; NADP+ (in contrast to Gram-negative bacterial aspartate-beta-semialdehyde dehydrogenases which are specific for NADP+ the enzyme of Gram-positive showed a dual specificity for NAD+ and NADP+); NADPH
KM: 3.3 mM for NADPH
kcat: 2 s-1 for L-aspartate-semialdehyde
Subunits: homodimer (crystallization)
pH optimum: 9 (activity assay)
Temperature optimum: 22 °C (activity assay performed at room temperature)
Crystal structure: crystallization of the apo-enzyme, in complex with NADP+, in complex with L-aspartate-beta-semialdehyde, in complex with NADP+ and L-aspartate-beta-semialdehyde
Cloning: expression as His-tag fusion protein in Escherichia coli BL21 (DE3); into a pET28a vector for expression in Escherichia coli BL21DE3
Purification: Ni-affinity chromatography and anion exchange chromatography; using a Co2+ affinity matrix and anion exchange chromatography
Application: medicine (target for antibiotic development)
Names used: ASADH; aspartate-beta-semialdehyde dehydrogenase; aspartate-semialdehyde dehydrogenase

Faehnle, C.R.; Ohren, J.F.; Viola, R.E. A new branch in the family: structure of aspartate-beta-semialdehyde dehydrogenase from Methanococcus jannaschii (2005), J. Mol. Biol., 353, 1055-1068.
Organisms: Methanocaldococcus jannaschii
Natural substrates and products: L-aspartate 4-semialdehyde + phosphate + NADP+ -> L-4-aspartyl phosphate + NADPH + H+
Substrates and products: L-aspartate 4-semialdehyde + phosphate + NAD+ -> L-4-aspartyl phosphate + NADH + H+
Cofactors: NADP+; NADPH
Inhibitors (-): 2'-phosphoribose AMP; ADP
Ki: 0.05 mM for 2'-phosphoribose AMP; 0.4 mM for ADP
KM: 0.013 mM for NADP+; 1.7 mM for NAD+
Subunits: homodimer (crystallization)
Crystal structure: 2.3 A resolution; the structure of aspartate-beta-semialdehyde dehydrogenase has been determined to 2.3 A resolution using multiwavelength anomalous diffraction phasing of a seleno-methionine-substituted derivative
Cloning: expression in Escherichia coli; into the pET41-41a vector for transformation into Rosetta-competent Escherichia coli cells
Purification: anion exchange chromatography and gel-filtration; using anion-exchange chromatography, Source 15Q, followed by gel filtration
Names used: ASADH; aspartate-beta-semialdehyde dehydrogenase; aspartate-semialdehyde dehydrogenase

Carroll, A.R.; Ngo, A.; Quinn, R.J.; Redburn, J.; Hooper, J.N. Petrosamine B, an inhibitor of the Helicobacter pylori enzyme aspartyl semialdehyde dehydrogenase from the Australian sponge Oceanapia sp (2005), J. Nat. Prod., 68, 804-806.
Organisms: Helicobacter pylori
Natural substrates and products: L-aspartate 4-semialdehyde + phosphate + NADP+ -> L-4-aspartyl phosphate + NADPH + H+
Cofactors: NADP+; NADPH
Inhibitors (-): petrosamine B (50% inhibition at 0.306 mM. Petrosamine B is a pyridoacridine alkaloid isolated from the sponge Oceanapia sp.; isolated from the methanol extract of the saustralian sponge Oceanapia sp.)
IC50: 0.306 mM for petrosamine B
pH optimum: 8 (activity assay)
Temperature optimum: 23 °C (activity assay)
Cloning: expression in Escherichia coli
Purification: Ni-affinity chromatography
Application: medicine (target for antibiotic development)
Names used: Asd; aspartate semialdehyde dehydrogenase; aspartate-semialdehyde dehydrogenase; aspartyl semialdehyde dehydrogenase

Viola, R.E.; Liu, X.; Ohren, J.F.; Faehnle, C.R. The structure of a redundant enzyme: a second isoform of aspartate beta-semialdehyde dehydrogenase in Vibrio cholerae (2008), Acta Crystallogr. Sect. D, D64, 321-330.
Organisms: Vibrio cholerae serotype O1
Protein: isozymes ASADH1 and ASADH2
Natural substrates and products: L-aspartate 4-semialdehyde + phosphate + NADP+ -> L-4-aspartyl phosphate + NADPH + H+ (the essential ASADH produces the first branch-point metabolite in the biosynthetic pathways that lead to the production of lysine, threonine, methionine and isoleucine as well as the cell-wall precursor diaminopimelate)
Substrates and products: L-aspartate 4-semialdehyde + phosphate + NADP+ -> L-4-aspartyl phosphate + NADPH + H+
Cofactors: NADP+
Subunits: dimer
pH optimum: 8.5
Crystal structure: apoenzyme and enzyme in complex with substrate L-aspartate semialdehyde, method optimization, purified protein in 50 mM sodium citrate, pH 5.6, with 0.2 M ammonium acetate and 2 mM DTT via dialysis overnight, hanging drop vapour diffusion method, 4°C, diluted back into 100 mM Tris, pH 8.5, with 200 mM ammonium acetate and 5 mM DTT with 12 mg/ml protein, 0.001 ml protein solution is mixed with 0.001 ml of precipitant containing 0.1 M sodium citrate, pH 5.5-6.5, 5 mM DTT, 0.1-0.4 M ammonium acetate, and 24-27% PEG 8000, method optimization, overview, X-ray diffraction structure determination and analysis at 2.0-2.2 A resolution, molecular replacement method
Cloning: expression in Escherichia coli
Purification: recombinant enzyme from Escherichia coli to over 95% purity by anion exchange chromatography and gel filtration
Application: drug development (ASADH is a target for the development of novel antibiotics, especially for Gram-negative bacteria that require diaminopimelate for cell-wall biosynthesis)
Names used: ASADH; aspartate beta-semialdehyde dehydrogenase

Vyas, R.; Kumar, V.; Panjikar, S.; Karthikeyan, S.; Kishan, K.V.; Tewari, R.; Weiss, M.S. Purification, crystallization and preliminary X-ray diffraction analysis of aspartate semialdehyde dehydrogenase (Rv3708c) from Mycobacterium tuberculosis (2008), Acta Crystallogr. Sect. F, 64, 167-170.
Organisms: Mycobacterium tuberculosis, Mycobacterium tuberculosis H37Rv
Protein: asd (P9WNX5) (gene Rv3708c) [Mycobacterium tuberculosis]; asd (P9WNX5) [Mycobacterium tuberculosis H37Rv]
Natural substrates and products: aspartate-4-semialdehyde + phosphate + NADP+ <=> L-4-aspartyl phosphate + NADPH + H+ (second enzyme in the lysine/homoserine biosynthetic pathways) [Mycobacterium tuberculosis, Mycobacterium tuberculosis H37Rv]; L-aspartate 4-semialdehyde + phosphate + NADP+ -> L-4-aspartyl phosphate + NADPH + H+ (the enzyme takes part in the lysine/homoserine-biosynthetic pathway) [Mycobacterium tuberculosis]
Substrates and products: L-aspartate 4-semialdehyde + phosphate + NADP+ -> L-4-aspartyl phosphate + NADPH + H+ [Mycobacterium tuberculosis]
Cofactors: NADP+ [Mycobacterium tuberculosis]
Subunits: dimer (2 * 37000, about, recombinant His-tagged enzyme, SDS-PAGE) [Mycobacterium tuberculosis]; homodimer (recombinant enzyme) [Mycobacterium tuberculosis]
Molecular weight: 37000 Da (2 * 37000, about, recombinant His-tagged enzyme, SDS-PAGE) [Mycobacterium tuberculosis]; 38070 Da (the expressed and purified monomer protein construct includes the 17-amino-acid sequence RGSHHHHHHGSACELGT between the N-terminal Met and the second amino acid Gly of the native Asd sequence, the total length of this protein is 362 amino acids) [Mycobacterium tuberculosis]; 75000 Da (recombinant His-tagged enzyme, gel filtration) [Mycobacterium tuberculosis]; 75000 Da (homodimer in solution, determined by gel filtration) [Mycobacterium tuberculosis]
Crystal structure: by using the hanging-drop vapour-diffusion method, crystallization in 2 different crystal forms, diffraction data analysis suggests the presence of up to four monomers in the asymmetric unit of the orthorhombic crystal form and of one or 2 monomers in the cubic crystal form [Mycobacterium tuberculosis]; purified recombinant His-tagged enzyme, 9 mg/ml protein in 10 mM potassium phosphate buffer, pH 8.0, and 10 mM DTT, sitting drop vapour diffusion method, mixing of 500 nl of protein and of reservoir solution, the latter containing 1.6 M ammonium sulfate and 100 mM citric acid, pH 5.0, 2 days at 18°C, two different crystal forms, X-ray diffraction structure determination and analysis at 2.18-2.75 A resolution [Mycobacterium tuberculosis]
Cloning: expression of His-tagged enzyme in Escherichia coli strain M15 [Mycobacterium tuberculosis]; heterologous expression in Escherichia coli [Mycobacterium tuberculosis]
Purification: by using affinity chromatography and gel filtration [Mycobacterium tuberculosis]; recombinant His-tagged enzyme from Escherichia coli strain M15 by nickel affinity chromatography and gel filtration [Mycobacterium tuberculosis]
Names used: ASADH [Mycobacterium tuberculosis]; Asd [Mycobacterium tuberculosis]; aspartate semialdehyde dehydrogenase [Mycobacterium tuberculosis]; aspartate-beta-semialdehyde dehydrogenase [Mycobacterium tuberculosis]

Cahyanto, M.N.; Kawasaki, H.; Nagashio, M.; Fujiyama, K.; Seki, T. Construction of Lactobacillus plantarum strain with enhanced L-lysine yield (2007), J. Appl. Microbiol., 102, 674-679.
Organisms: Lactiplantibacillus plantarum, Lactiplantibacillus plantarum IAM 12477
Natural substrates and products: L-aspartate 4-semialdehyde + phosphate + NADP+ -> L-4-aspartyl phosphate + NADPH + H+ [Lactiplantibacillus plantarum, Lactiplantibacillus plantarum IAM 12477]
Cofactors: NADP+ [Lactiplantibacillus plantarum]
Specific activity: lysine production activity in recombinant strains, overview [Lactiplantibacillus plantarum]
Cloning: co-expression with L-lysine-insensitive aspartokinase, dihydrodipicolinate synthase, and dihydrodipicolinate reductase in the parent strain and in an AEC-resistant mutant strain of Lactobacillus plantarum from a shuttle vector, leading to increased L-lysine production, but absolutely requiring overexpression of aspartokinase or dihydrodipicolinate synthase, overview [Lactiplantibacillus plantarum]
Names used: aspartate semialdehyde dehydrogenase [Lactiplantibacillus plantarum]

Singh, A.; Kushwaha, H.R.; Sharma, P. Molecular modelling and comparative structural account of aspartyl beta-semialdehyde dehydrogenase of Mycobacterium tuberculosis (H37Rv) (2008), J. Mol. Model., 14, 249-263.
Organisms: Mycobacterium tuberculosis, Mycobacterium tuberculosis H37Rv
Protein: asd (P9WNX5) [Mycobacterium tuberculosis, Mycobacterium tuberculosis H37Rv]
Natural substrates and products: L-aspartate 4-semialdehyde + phosphate + NADP+ <=> L-4-aspartyl phosphate + NADPH + H+ (ASADH is an important enzyme, occupying the first branch position of the biosynthetic pathway of the aspartate family of amino acids, i.e. lysine, methionine, isoleucine and threonine, L-aspartate-beta-semialdehyde is a key intermediate in the biosynthesis of diaminopimelic acid) [Mycobacterium tuberculosis, Mycobacterium tuberculosis H37Rv]
Substrates and products: L-aspartate 4-semialdehyde + phosphate + NADP+ <=> L-4-aspartyl phosphate + NADPH + H+ (active site structure, overview) [Mycobacterium tuberculosis, Mycobacterium tuberculosis H37Rv]
Cofactors: NADP+ (binding domain structure, overview) [Mycobacterium tuberculosis]
Subunits: dimer (dimerization domain structure, overview) [Mycobacterium tuberculosis]; secondary structure topology, homology modelling and enzyme structure analysis, comparison of the three-dimensional fold and comparative modelling, overview, the fist alphabeta unit contains the highly conserved GxxGxxG NAD-binding motif [Mycobacterium tuberculosis]
Names used: ASADH [Mycobacterium tuberculosis]; aspartyl beta-semialdehyde dehydrogenase [Mycobacterium tuberculosis]

Arachea, B.T.; Liu, X.; Pavlovsky, A.G.; Viola, R.E. Expansion of the aspartate beta-semialdehyde dehydrogenase family: the first structure of a fungal ortholog (2010), Acta Crystallogr. Sect. D, 66, 205-212.
Organisms: Candida albicans
Protein: HOM2 (Q5ALM0)
Natural substrates and products: L-aspartate 4-semialdehyde + phosphate + NADP+ -> L-4-aspartyl phosphate + NADPH + H+
Cofactors: NADP+
kcat: 0.12 s-1 for L-aspartate 4-semialdehyde (pH and temperature not specified in the publication)
Subunits: homodimer (x-ray crystallography)
Crystal structure: hanging drop vapor diffusion method, using 20% (w/v) PEG 400, 0.1 M HEPES pH 6.5, 0.1 M MgCl2, at 20°C
Cloning: expressed in Escherichia coli BL21 cells
Purification: cobalt immobilized metal-affinity column chromatography and Source 30Q column chromatography
Names used: ASADH; aspartate semialdehyde dehydrogenase

Vyas, R.; Tewari, R.; Weiss, M.S.; Karthikeyan, S. Structures of ternary complexes of aspartate-semialdehyde dehydrogenase (Rv3708c) from Mycobacterium tuberculosis H37Rv (2012), Acta Crystallogr. Sect. D, 68, 671-679.
Organisms: Mycobacterium tuberculosis, Mycobacterium tuberculosis H37Rv
Protein: asd (P9WNX5) [Mycobacterium tuberculosis, Mycobacterium tuberculosis H37Rv]
Natural substrates and products: L-4-aspartyl phosphate + NADPH + H+ -> L-aspartate 4-semialdehyde + phosphate + NADP+ [Mycobacterium tuberculosis, Mycobacterium tuberculosis H37Rv]
Cofactors: NADPH [Mycobacterium tuberculosis]
Function: metabolism (the enzyme lies at the first branch point in the biosynthetic pathway of important amino acids including lysine and methionine and the cell-wall component diaminopimelate) [Mycobacterium tuberculosis]
Crystal structure: in complex with S-methyl-l-cysteine sulfoxide and sulfate, sitting drop vapor diffusion method, using 1.6 M ammonium sulfate and 100 mM citric acid pH 5.0 [Mycobacterium tuberculosis]
Cloning: expressed in Escherichia coli M15 cells [Mycobacterium tuberculosis]
Purification: Ni-NTA column chromatography and gel filtration [Mycobacterium tuberculosis]
Names used: ASADH [Mycobacterium tuberculosis]; Asd [Mycobacterium tuberculosis]; Rv3708c [Mycobacterium tuberculosis]

Luniwal, A.; Wang, L.; Pavlovsky, A.; Erhardt, P.W.; Viola, R.E. Molecular docking and enzymatic evaluation to identify selective inhibitors of aspartate semialdehyde dehydrogenase (2012), Bioorg. Med. Chem., 20, 2950-2956.
Organisms: Streptococcus pneumoniae, Vibrio cholerae
Protein: asd1 (Q9KQG2) [Vibrio cholerae]
Natural substrates and products: L-4-aspartyl phosphate + NADPH + H+ <=> L-aspartate 4-semialdehyde + phosphate + NADP+ [Streptococcus pneumoniae, Vibrio cholerae]
Cofactors: NADPH [Streptococcus pneumoniae, Vibrio cholerae]
Inhibitors (-): (1R)-5-[(2-carboxyphenyl)carbamoyl]cyclohexa-3,5-diene-1,3-dicarboxylate [Streptococcus pneumoniae, Vibrio cholerae]; (1R)-5-[(3-nitrophenyl)carbamoyl]cyclohexa-3,5-diene-1,3-dicarboxylate [Streptococcus pneumoniae, Vibrio cholerae]; (1R)-5-[(4-nitrophenyl)carbamoyl]cyclohexa-3,5-diene-1,3-dicarboxylate [Streptococcus pneumoniae, Vibrio cholerae]; (2R,3aR)-5-[(methylsulfonyl)methyl]-2,3,3a,4-tetrahydro-1H-indole-2-carboxylate [Streptococcus pneumoniae, Vibrio cholerae]; (2R,5R)-2,3,4,5-tetrahydropyridine-2,5-dicarboxylate [Streptococcus pneumoniae, Vibrio cholerae]; (2R,5R)-5-nitro-2,3,4,5-tetrahydropyridine-2-carboxylate [Streptococcus pneumoniae, Vibrio cholerae]; (2R,7aR)-2,3,7,7a-tetrahydro-1H-indole-2,6-dicarboxylate [Streptococcus pneumoniae, Vibrio cholerae]; (2R,7aR)-6-hydroxy-2,3,7,7a-tetrahydro-1H-indole-2-carboxylate [Streptococcus pneumoniae, Vibrio cholerae]; (2R,7aR)-6-nitro-2,3,7,7a-tetrahydro-1H-indole-2-carboxylate [Streptococcus pneumoniae, Vibrio cholerae]; (2R,8aR)-2,7-dinitro-1,2,8,8a-tetrahydronaphthalene [Streptococcus pneumoniae, Vibrio cholerae]; (3aR)-2-oxo-2,3,3a,4-tetrahydro-1H-benzimidazole-5-carboxylic acid [Streptococcus pneumoniae, Vibrio cholerae]; (3aR)-5-nitro-1,3,3a,4-tetrahydro-2H-benzimidazol-2-one [Streptococcus pneumoniae, Vibrio cholerae]; (3aR)-5-nitro-3a,4-dihydro-1H-indene-1,3(2H)-dione [Streptococcus pneumoniae, Vibrio cholerae]; (3aR)-5-nitro-3a,4-dihydro-1H-isoindole-1,3(2H)-dione [Streptococcus pneumoniae, Vibrio cholerae]; (3aR)-6-chloro-5-nitro-3a,4-dihydro-1H-isoindole-1,3(2H)-dione [Streptococcus pneumoniae, Vibrio cholerae]; (7aR)-2-oxo-2,3,7,7a-tetrahydro-1H-indole-6-carboxylate [Streptococcus pneumoniae, Vibrio cholerae]; (7aR)-3-(carboxylatomethyl)-6-nitro-7,7a-dihydro-1H-indole-2-carboxylate [Streptococcus pneumoniae, Vibrio cholerae]; 2-Aminoadipate [Streptococcus pneumoniae, Vibrio cholerae]; 4-nitro-N,N-diethylbenzimidazolinone [Streptococcus pneumoniae, Vibrio cholerae]; 4-nitro-N,N-dimethylbenzimidazolinone [Streptococcus pneumoniae, Vibrio cholerae]; 4-nitro-N-ethylphthalimide [Streptococcus pneumoniae, Vibrio cholerae]; 4-nitro-N-methylphthalimide [Streptococcus pneumoniae, Vibrio cholerae]; 5-(carboxylatocarbonyl)-1H-pyrrole-2-carboxylate [Streptococcus pneumoniae, Vibrio cholerae]; 5-[[(4-nitrophenyl)amino]carbonyl]-1,3-benzenedimethylcarboxylate [Streptococcus pneumoniae, Vibrio cholerae]; dimethyl pyridine-2,5-dicarboxylate [Streptococcus pneumoniae, Vibrio cholerae]; methyl 5-nitropyridine-2-carboxylate [Streptococcus pneumoniae, Vibrio cholerae]; thieno[2,3-b]thiophene-2,5-dicarboxylate [Streptococcus pneumoniae, Vibrio cholerae]
Ki: 0.086 mM for 4-nitro-N,N-dimethylbenzimidazolinone (in 120 mM CHES (pH 8.6) buffer and 200 mM KCl, at 22°C) [Streptococcus pneumoniae, Vibrio cholerae]; 0.11 mM for (1R)-5-[(4-nitrophenyl)carbamoyl]cyclohexa-3,5-diene-1,3-dicarboxylate (in 120 mM CHES (pH 8.6) buffer and 200 mM KCl, at 22°C) [Streptococcus pneumoniae]; 0.15 mM for (3aR)-6-chloro-5-nitro-3a,4-dihydro-1H-isoindole-1,3(2H)-dione (in 120 mM CHES (pH 8.6) buffer and 200 mM KCl, at 22°C) [Streptococcus pneumoniae]; 0.18 mM for (3aR)-6-chloro-5-nitro-3a,4-dihydro-1H-isoindole-1,3(2H)-dione (in 120 mM CHES (pH 8.6) buffer and 200 mM KCl, at 22°C) [Vibrio cholerae]; 0.18 mM for (1R)-5-[(4-nitrophenyl)carbamoyl]cyclohexa-3,5-diene-1,3-dicarboxylate (in 120 mM CHES (pH 8.6) buffer and 200 mM KCl, at 22°C) [Vibrio cholerae]; 0.4 mM for (3aR)-5-nitro-1,3,3a,4-tetrahydro-2H-benzimidazol-2-one (in 120 mM CHES (pH 8.6) buffer and 200 mM KCl, at 22°C) [Streptococcus pneumoniae]; 0.69 mM for (2R,5R)-2,3,4,5-tetrahydropyridine-2,5-dicarboxylate (in 120 mM CHES (pH 8.6) buffer and 200 mM KCl, at 22°C) [Streptococcus pneumoniae]; 0.89 mM for 4-nitro-N-methylphthalimide (in 120 mM CHES (pH 8.6) buffer and 200 mM KCl, at 22°C) [Streptococcus pneumoniae]; 1.1 mM for 4-nitro-N-methylphthalimide (in 120 mM CHES (pH 8.6) buffer and 200 mM KCl, at 22°C) [Vibrio cholerae]; 1.1 mM for (3aR)-5-nitro-1,3,3a,4-tetrahydro-2H-benzimidazol-2-one (in 120 mM CHES (pH 8.6) buffer and 200 mM KCl, at 22°C) [Vibrio cholerae]; 1.2 mM for (2R,5R)-5-nitro-2,3,4,5-tetrahydropyridine-2-carboxylate (in 120 mM CHES (pH 8.6) buffer and 200 mM KCl, at 22°C) [Streptococcus pneumoniae]; 1.2 mM for (2R,5R)-2,3,4,5-tetrahydropyridine-2,5-dicarboxylate (in 120 mM CHES (pH 8.6) buffer and 200 mM KCl, at 22°C) [Vibrio cholerae]; 2.1 mM for (2R,5R)-5-nitro-2,3,4,5-tetrahydropyridine-2-carboxylate (in 120 mM CHES (pH 8.6) buffer and 200 mM KCl, at 22°C) [Vibrio cholerae]; 2.6 mM for (3aR)-5-nitro-3a,4-dihydro-1H-isoindole-1,3(2H)-dione (in 120 mM CHES (pH 8.6) buffer and 200 mM KCl, at 22°C) [Vibrio cholerae]; 3.3 mM for (3aR)-5-nitro-3a,4-dihydro-1H-isoindole-1,3(2H)-dione (in 120 mM CHES (pH 8.6) buffer and 200 mM KCl, at 22°C) [Streptococcus pneumoniae]; 4 mM for 4-nitro-N-ethylphthalimide (Ki above 4 mM in 120 mM CHES (pH 8.6) buffer and 200 mM KCl, at 22°C) [Streptococcus pneumoniae, Vibrio cholerae]; 4 mM for 4-nitro-N,N-diethylbenzimidazolinone (Ki above 4 mM, in 120 mM CHES (pH 8.6) buffer and 200 mM KCl, at 22°C) [Streptococcus pneumoniae, Vibrio cholerae]; 20 mM for methyl 5-nitropyridine-2-carboxylate (Ki above 20 mM, in 120 mM CHES (pH 8.6) buffer and 200 mM KCl, at 22°C) [Streptococcus pneumoniae, Vibrio cholerae]; 20 mM for dimethyl pyridine-2,5-dicarboxylate (Ki above 20 mM, in 120 mM CHES (pH 8.6) buffer and 200 mM KCl, at 22°C) [Streptococcus pneumoniae, Vibrio cholerae]; 20 mM for 5-[[(4-nitrophenyl)amino]carbonyl]-1,3-benzenedimethylcarboxylate (Ki above 20 mM, in 120 mM CHES (pH 8.6) buffer and 200 mM KCl, at 22°C) [Streptococcus pneumoniae, Vibrio cholerae]
Names used: ASADH [Streptococcus pneumoniae, Vibrio cholerae]; aspartate semialdehyde dehydrogenase [Streptococcus pneumoniae, Vibrio cholerae]